# The Transcutaneous auricular Vagus Nerve Stimulation (TaVNS) Family (TC 8.A.256)

Transporter Classification Database family. Class 8: Accessory Factors Involved in Transport; subclass 8.A: Auxiliary transport proteins.

The Transcutaneous auricular Vagus Nerve Stimulation (TaVNS) Family TaVNS alleviates preeclampsia-induced vascular endothelial dysfunction via α7nAChR - IP3R1/GRP75/VDAC1 signal pathway. Endothelial dysfunction is considered to play a pivotal role in the pathogenesis of preeclampsia (PE). TaVNS is a potential non-pharmaceutical alternative treatment for PE. Zhao et al. 2025 explored the mechanisms of taVNS on endothelial dysfunction. taVNS may exert an anti-PE effect through ER-MITO interactions. These findings offer preliminary insights into PE pathogenesis, and suggest that the ACh/α7nAChR axis and IP3R1/GRP75/VDAC1 complex could be promising targets for future therapeutic investigation.